Automatic matches of the figure's words to Homo sapiens gene names (unchecked): NAMPT, TLR2, NFKBIA, CFLAR, DAXX, TFEC, NFKBIZ

Caption: BRO modulation of RV-induced NFkB target gene expression. (a) Regulation of NFkB target gene expression during RV infection and (b) BRO effect on RV induced NFkB target gene expression. Analysis obtained using IPA. Red or pink (upregulated), green (downregulated), gray or white (does not meet cut-off criteria or not involved in the pathway). Black solid arrows (direct interaction); black dotted arrows (indirect interaction).
Paper: Transcriptomic Analysis Reveals Priming of The Host Antiviral Interferon Signaling Pathway by Bronchobini® Resulting in Balanced Immune Response to Rhinovirus Infection in Mouse Lung Tissue Slices. Stella Marie Reamon-Buettner, et al. Int J Mol Sci. 2019 May;20(9):2242. PMC6540047, F4
Pathway figure: BRO modulation of RV-induced NFkB target gene expression
